3-oxo-5-beta-steroid 4-dehydrogenase
KEGG ortholog K00251
Symbol: AKR1D1
EC: 1.3.1.3

Reactions catalysed
5beta-Androstane-3,17-dione + NADP+ <=> H+ + NADPH + Androstenedione (R01835)
5beta-Pregnane-3,20-dione + Acceptor <=> Progesterone + Reduced acceptor (R02215)
Progesterone + NADPH + H+ <=> 5beta-Pregnane-3,20-dione + NADP+ (R02219)
5beta-Dihydrotestosterone + NADP+ <=> Testosterone + NADPH + H+ (R02498)
Dihydrocortisol + NADP+ <=> Cortisol + NADPH + H+ (R02841)
17alpha,21-Dihydroxy-5beta-pregnane-3,11,20-trione + NADP+ <=> Cortisone + NADPH + H+ (R02893)
11beta,21-Dihydroxy-3,20-oxo-5beta-pregnan-18-al + NADP+ <=> Aldosterone + NADPH + H+ (R03713)
7alpha-Hydroxy-5beta-cholestan-3-one + NADP+ <=> 7alpha-Hydroxycholest-4-en-3-one + NADPH + H+ (R04817)
7alpha,12alpha-Dihydroxy-5beta-cholestan-3-one + NADP+ <=> 4-Cholesten-7alpha,12alpha-diol-3-one + NADPH + H+ (R04823)

Pathways
Primary bile acid biosynthesis (map00120)
Steroid hormone biosynthesis (map00140)
Metabolic pathways (map01100)

Modules
Bile acid biosynthesis, cholesterol => cholate/chenodeoxycholate (M00104)

Diseases
Congenital bile acid synthesis defect (H00628)

Functional classification
Enzymes > 1. Oxidoreductases > 1.3  Acting on the CH-CH group of donors > 1.3.1  With NAD+ or NADP+ as acceptor > 1.3.1.3  Delta4-3-oxosteroid 5beta-reductase

Genes in model organisms
Homo sapiens (human): AKR1D1
Mus musculus (house mouse): Akr1d1
Rattus norvegicus (rat): Akr1d1

Cross-references
GO: 0047787

References
Kondo KH et al. Cloning and expression of cDNA of human delta 4-3-oxosteroid 5 beta-reductase and substrate specificity of the expressed enzyme. Eur J Biochem 219:357-63 (1994) PMID:7508385
Russell DW. The enzymes, regulation, and genetics of bile acid synthesis. Annu Rev Biochem 72:137-74 (2003) doi:10.1146/annurev.biochem.72.121801.161712
